Mutation-activated KISS1R to KISS1-KISS1R-PLCB-PKC signaling pathway
KEGG network element N00872, Homo sapiens
Type: Variant

Definition:
KISS1 -> KISS1R* -> (GNAQ,GNA11) -> PLCB -> (Ca2+,DAG) -> PKC

Steps:
1) KISS1 activates KISS1R*.
2) KISS1R* activates (GNAQ,GNA11).
3) (GNAQ,GNA11) activates PLCB (PLCB1, PLCB2, PLCB3, PLCB4).
4) PLCB leads to (Ca2+,DAG) (Calcium cation, Diacylglycerol).
5) (Ca2+,DAG) activates PKC (PRKCA, PRKCB, PRKCG).

Variants:
- 84634v2 (KISS1R*)  KISS1R activating mutation

Metabolites:
- Calcium cation (C00076)
- Diacylglycerol (C00165)

Genes:
- KISS1; KiSS-1 metastasis suppressor (GeneID 3814)
- KISS1R; KISS1 receptor (GeneID 84634)
- GNAQ; G protein subunit alpha q (GeneID 2776)
- GNA11; G protein subunit alpha 11 (GeneID 2767)
- PLCB1; phospholipase C beta 1 (GeneID 23236)
- PLCB2; phospholipase C beta 2 (GeneID 5330)
- PLCB3; phospholipase C beta 3 (GeneID 5331)
- PLCB4; phospholipase C beta 4 (GeneID 5332)
- PRKCA; protein kinase C alpha (GeneID 5578)
- PRKCB; protein kinase C beta (GeneID 5579)
- PRKCG; protein kinase C gamma (GeneID 5582)

Network maps:
- KISS1-GnRH-LH/FSH-E2 signaling (nt06323)

Diseases:
- Central precocious puberty (H02018)
- Precocious puberty (H00937)

References:
- Oakley AE et al. Kisspeptin signaling in the brain. Endocr Rev 30:713-43 (2009) doi:10.1210/er.2009-0005
- Teles MG et al. Human diseases associated with GPR54 mutations. Prog Mol Biol Transl Sci 88:33-56 (2009) doi:10.1016/S1877-1173(09)88002-2
- Teles MG et al. A GPR54-activating mutation in a patient with central precocious puberty. N Engl J Med 358:709-15 (2008) doi:10.1056/NEJMoa073443
